Possible Homo sapiens genes, matched automatically to the figure's text: LPA, GAS6, TAM, GLI1, FRK, MTOR

Caption: Antifibrosis therapy. The molecular mechanisms and therapeutic targets of natural products against fibrosis. a TGF-b exerts a profibrotic effect through Smad-dependent [Target (1)] and Smad-independent pathways [Target (2)]. In the Smad-dependent pathway, TGF-b1 directly phosphorylates and activates the downstream mediator Smad2 and Smad3 through TGF-b receptor I, and then Smad2 and Smad3 bind Smad4, which forms a complex that moves into the nucleus and initiates gene transcription. Smad7, transcribed by Smad3, is a negative regulator of TGF-b/Smad signaling, and the imbalance between Smad3 and Smad7 contributes to fibrosis. PI3K, ERK, and p38 MAPK are downstream mediators of the Smad-independent TGF-b pathway. PPARg [Target (3)] could inhibit TGF-b to reduce fibrosis, while CTGF [Target (4)], a matricellular protein, contributes to wound healing and virtually all fibrotic pathology. Additionally, Gas6 contributes to fibrosis through the TAM receptor, which further activates the PI3K/Akt pathway. Similarly, LPA triggers fibrosis through the LPA1 receptor [Target (5)] that stimulates b-catenin to induce fibrogenesis. The activation of the hedgehog pathway [Target (6)] induces the transcriptional activity of Gli to express target genes, which have an important role in interstitial fibrosis, undergoing myofibroblast transformation and proliferation. IL pathway [Target (7)] stimulates NF-kB [Target (8)] to activate TGF-b to induce fibrogenesis, while Nrf2 [Target (9)] antagonizes NF-kB activity to protect against fibrosis. b The chemical structures of isolated compounds and their therapeutic targets are presented. CTGF, connective tissue growth factor; IL, interleukin; LRP, low-density lipoprotein receptor-related protein; RI, transforming growth factor-b receptor I; RII, transforming growth factor-b receptor II; SARA, Smad anchor for receptor activation; STAT, signal transducer and activator of transcription; TCF, T-cell factor; TGF, transforming growth factor. (Reprinted from Chen et al. []. With permission from Elsevier)
Paper: Respiratory. Julie L. Starkel, et al. Integrative and Functional Medical Nutrition Therapy. 2019 Oct 7 :927-968. PMC7120155, F11
Pathway figure: Antifibrosis therapy
